EC 2.4.2.34: indolylacetylinositol arabinosyltransferase (BRENDA)
Reaction: UDP-L-arabinose + (indol-3-yl)acetyl-1D-myo-inositol = UDP + (indol-3-yl)acetyl-myo-inositol 3-L-arabinoside
Class: Transferases > Glycosyltransferases > Pentosyltransferases
Synonyms: arabinosylindolylacetylinositol synthase, arabinosyltransferase, uridine diphosphoarabinose-indolylacetylinositol, IAA-myo-inositol-arabinosyl synthase, UDP-arabinose:indol-3-ylacetyl-myo-inositol arabinosyl transferase
MetaCyc pathways: indole-3-acetate inactivation IX

Protein in Zea mays: sweet corn [Corcuera 1982]
Natural substrates and products in Zea mays: UDP-L-arabinose + indol-3-ylacetyl-myo-inositol -> UDP + indol-3-ylacetyl-myo-inositol L-arabinoside (involved in biosynthesis of low molecular weight esters of indol-3-ylacetic acid in maize kernels) [Corcuera 1982]
Substrates and products in Zea mays: UDP-L-arabinose + indol-3-ylacetyl-myo-inositol -> UDP + indol-3-ylacetyl-myo-inositol L-arabinoside [Corcuera 1982]
Source tissue in Zea mays: kernel (immature) [Corcuera 1982]
Temperature optimum in Zea mays: 37 °C (assay at) [Corcuera 1982]

References:
[Corcuera 1982] Corcuera, L.J.; Bandurski, R.S. Biosynthesis of indol-3-yl-acetyl-myoinositol arabinoside in kernels of Zea mays L. (1982), Plant Physiol., 70, 1664-1666.